Organism: Chlorobaculum parvum (strain DSM 263 / NCIMB 8327) (Chlorobium vibrioforme subsp. thiosulfatophilum)

Sub-pathway: succinate from succinyl-CoA (ligase route)
Step 1 of 1: Succinate--CoA ligase [ADP-forming] subunit beta, gene sucC (Cpar_1497), UniProt B3QPP2, EC 6.2.1.5
  succinyl-CoA + ADP + phosphate => succinate + ATP + CoA [RHEA:17661]
  succinyl-CoA + GDP + phosphate => GTP + succinate + CoA [RHEA:22120]
  Cofactors: Mg(2+)
  Evidence for the pathway: by sequence model

Pathway: tricarboxylic acid cycle (carbohydrate metabolism) in Chlorobaculum parvum (strain DSM 263 / NCIMB 8327) (Chlorobium vibrioforme subsp. thiosulfatophilum).
